11beta,17,21-Trihydroxy-2alpha-methylpregn-4-ene-3,20-dione 21-acetate
KEGG compound C15302
Also called: 17-Hydroxy-2alpha-methylcorticosterone 21-acetate; 2alpha-Methylcortisol acetate

[Properties]
  Formula: C24H34O6
  Exact mass: 418.2355
  Mol weight: 418.52

[Cross-references]
  PubChem: 17396299
  ChEBI: 79804
  NIKKAJI: J2.793.747K
